# Solute carrier family 19 member 1 (gene SLC19A1, UniProt Q0V8L3, BMDBP01958)

Organism: Bos taurus
Type: enzyme
General function: Involved in folic acid binding

## Associated metabolites
Folic acid